Pathway figure: The interactive pathways of stress-responsive miRNAs and their targets
Paper: Response of microRNAs to cold treatment in the young spikes of common wheat. Guoqi Song, et al. BMC Genomics. 2017;18:212. PMC5330121, F6
Text mining of the figure suggests these Homo sapiens genes: MYB, SPX, NFYA

Caption: The interactive pathways of stress-responsive miRNAs and their targets. The cold-stressed microRNAs include information summarized from Xin et al (chartreuse oval) and this study (forest green oval). The forest green link indicated the unique regulation between the miRNAs and targets in response to cold stress only in our study, and the dark blue link indicated the target genes involved in the flower development pathway
